ALG14 (SGD:S000000274)
Organism: Saccharomyces cerevisiae S288C
Type: Gene Ontology causal activity model

Annotated activities:
- ALG14 acts in dolichol-linked oligosaccharide biosynthetic process [PMID 16100110]
- ALG14 has protein-membrane adaptor activity [PMID 16100110]
Other statements:
- ALG14 (contributes to N-acetylglucosaminyldiphosphodolichol N-acetylglucosaminyltransferase activity) [PMID 15615718]
- ALG14 (located in endoplasmic reticulum membrane) [PMID 16100110]
- ALG14 (located in lipid droplet) [PMID 39025454]
- ALG14 (located in nuclear outer membrane-endoplasmic reticulum membrane network) [PMID 15282802]
- ALG14 (part of UDP-N-acetylglucosamine transferase complex) [PMID 16100113]